Reaction pattern (SMIRKS) and its reactant and product patterns
[#8]-[#6](=O)-[c:1]1[c:17][c:16][c:15][c:7]2[c:6][c:5][c:10]3[c:11][c:14][c:13][c:12](-[#6:18](-[#8:19])=[O:20])[c:9]3[c:8]12
[#8:19]-[#6:18](=[O:20])-[c:12]1[c:13][c:14][c:11][c:10]2[c:5][c:6][c:7]3[c:15][c:16][c:17][c:1][c:8]3[c:9]12

Rule Aromatic dicarboxylate > Aromatic carboxylate + CO2: [#8]-[#6](=O)-[c:1]1[c:17][c:16][c:15][c:7]2[c:6][c:5][c:10]3[c:11][c:14][c:13][c:12](-[#6:18](-[#8:19])=[O:20])[c:9]3[c:8]12>>[#8:19]-[#6:18](=[O:20])-[c:12]1[c:13][c:14][c:11][c:10]2[c:5][c:6][c:7]3[c:15][c:16][c:17][c:1][c:8]3[c:9]12